Candidate Homo sapiens genes, from OCR of the figure and alias matching: CD69, TP53, BBC3

Caption: Schematic presentation of the functional effects of ADV on T cells. (A) ADV inhibits proliferation in freshly stimulated and pre-activated T cells. Inhibition of proliferation was associated with a decrease in the expression of activation markers and reduced IFN-γ, IL-5, IL-17, and IL-10 secretion. Additionally, DNA damage, cell cycle arrest at G0/G1 phase and apoptosis was observed. (B) ADV treatment induced DNA double-strand breaks (γH2AX foci expression), which led to an increase of p53-phospho-Ser15 expression. In response to DNA damage p21 and PUMA are transactivated by p53. Subsequently, this caused cell cycle arrest at G0/G1 phase and activation of the intrinsic apoptosis pathway.
Paper: Screening of FDA-Approved Drug Library Identifies Adefovir Dipivoxil as Highly Potent Inhibitor of T Cell Proliferation. Linda Voss, et al. Front Immunol. 2020;11:616570. PMC7821167, Figure 10
Pathway figure: Schematic presentation of the functional effects of ADV on T cells
